Pathway figure: Insight into the role of CRMP2 (collapsin response mediator protein 2) in T lymphocyte migration
Paper: Insight into the role of CRMP2 (collapsin response mediator protein 2) in T lymphocyte migration. Pascale Giraudon, et al. Cell Adh Migr. 2013 Jan 1;7(1):38-43. PMC3544784, F1
Text mining of the figure suggests these Homo sapiens genes: CXCL12, CXCR4, GSK3B, CDK5

Caption: Figure 1. CRMP2 activity in T lymphocytes: alteration by viral infection. CRMP2 belongs to a molecular pathway downstream of chemokine receptors, notably PI3K/GSK3/CRMP2 signaling. Left: Treatment by the chemokine CXCL12/SDF1 activates lymphocyte migration by switching the CRMP2 phosphorylation status: inhibition of CRMP2(p509/514), phosphorylated by GSK3β vs. induction of Tyr479 phosphorylation by Yes kinase. HTLV-1 infection results in CRMP2 hyperphosphorylation. Right: Proteolytic processing controls CRMP2 activity: the short cleaved form (58 kDa) antagonizes the full-length form (62 kDa), acting as a physiologically dominant-negative signal. HTLV-1 infection causes enrichment of the active (full-length) CRMP2 form in T lymphocytes and inhibits activity of the cleaved form. Infection also activates the PI3K/Akt/CRMP2 signaling pathway, intensifying the migratory potential of infected T lymphocytes.
